lexA regulon
Corynebacterium glutamicum ATCC 13032, CoryneRegNet 7

Regulator gene: cg2114

Activated targets (4):
- cg0834: site acacaaacgtgttcga, experimental, PMID 19372162
Operon starting at cg0898
  - cg0898: site tcaaaaaagtggtcta, experimental, PMID 19372162
  - cg0899: experimental, PMID 19372162
- putP (cg1314): site tcgtaaccttgtgcga, experimental, PMID 19372162

Repressed targets (44):
Operon starting at cg0470
  - cg0471: experimental, PMID 19372162
  - cg0470: site tggaaaatatgttcga, experimental, PMID 19372162
Operon starting at cg0713
  - cg0714: experimental, PMID 19372162
  - cg0713: site tggaacaggtgttcga, experimental, PMID 19372162
- cg1080: site atgaaaatttgtttga, experimental, PMID 19372162
Operon starting at cg1288
  - cg1288: site tcgataatatgttcta, experimental, PMID 19372162
  - cg1289: experimental, PMID 19372162
Operon starting at cg1318
  - cg1318: site ttgaagatatgtacga, experimental, PMID 19372162
  - cg1319: experimental, PMID 19372162
Operon starting at cg1871
  - ruvB (cg1869): experimental, PMID 19372162
  - ruvC (cg1871): site tcgcaattgtgtgcta, experimental, PMID 19372162
  - ruvA (cg1870): experimental, PMID 19372162
- cg2026: site tagcacatattttcta, experimental, PMID 19372162
Operon starting at cg2113
  - cg2113: site tcgaacatgtgaacgg, experimental, PMID 19372162
  - cg2112: experimental, PMID 19372162
Operon starting at cg2141
  - recA (cg2141): site tcgaacagttgtgcgt, experimental, PMID 19372162
  - recX (cg2140): experimental, PMID 19372162
- ftsK (cg2158): site tagaaaacttggacga, experimental, PMID 19372162
Operon starting at cg2277
  - cg2277: site tcgaaaacttttccga, experimental, PMID 19372162
  - cg2279: experimental, PMID 19372162
- cg3345: site ttacacatctgttcga, experimental, PMID 19372162
- cg0841: site tcgaaagtatttccga, experimental, PMID 19372162
- cg1255: site tcgaataaatgttcga, experimental, PMID 19372162
- dnaE2 (cg0738): site tggaaaatttgttcta, experimental, PMID 19372162
- cg0742: site tcgaataagtgtccac, experimental, PMID 19372162
- cg0875: site tagaacatatgtacca, experimental, PMID 19372162
- cg1059: site tcgaaagtgtgagcgg and ttgaataagtgtttga, experimental, PMID 19372162
- cg1408: site tcggacacatttttgc, experimental, PMID 19372162
- cg1427: site ttgaacaaatgttcgg, experimental, PMID 19372162
- cg1559: site tcgaacatagcatcga, experimental, PMID 19372162
- recN (cg1602): site tagaaaaaacgttcgc, experimental, PMID 19372162
Operon starting at cg1884
  - cg1881: experimental, PMID 19372162
  - cg1883: experimental, PMID 19372162
  - cg1884: site ttcgcacattttttct and tcgaaaagtggctcca, experimental, PMID 19372162
- cg2034: site ccgatcaaatgtttga, experimental, PMID 19372162
- lexA (cg2114): site actgacagaggttcga and tcgaacactcgtacca and gcgaacagagttttta, experimental, PMID 19372162
- cg2381: site tcaaatatgtgttcga, experimental, PMID 19372162
- cg2504: site tcgaaaatttgatcgg, experimental, PMID 19372162
- cg2683: site tcgaacacgtgagcgg, experimental, PMID 19372162
- cg2733: site tcgaataactgttcga, experimental, PMID 19372162
- uvrA (cg1560): site tcgatgctatgttcga, experimental, PMID 19372162
- cg1977: site taaaacacttgttcta and ccgaacacagttttaa, experimental, PMID 19372162
- cg2449: site tagaacactcctacga, experimental, PMID 19372162
Operon starting at cg2950
  - radA (cg2950): site tcgaacaccgtttctc, experimental, PMID 19372162
